her8a (ZFIN:ZDB-GENE-030131-2376)
GO-CAM causal activity model. Organism: Danio rerio.

Annotated activities:
- her8a acts causally upstream of or within negative regulation of neurogenesis [mutant phenotype: PMID 21541299]
- her8a acts causally upstream of or within gliogenesis [mutant phenotype: PMID 21541299]